Organism: Homo sapiens
Source: ImmPort immune gene lists

Genes (17):
IFNA21, IFNK, IFNG, IFNE, IFNA10, IFNA13, IFNA5, IFNA4, IFNA8, IFNA7, IFNB1, IFNW1, IFNA6, IFNA2, IFNA16, IFNA17, IFNA14

Gene set: Interferons
